Organism: Lactobacillus fermentum IFO 3956
Source: RegPrecise 3
Regulator type: Transcription factor
Regulation mode: repressor
Size: 5 genes in 3 operons
Method: comparative genomics reconstruction; positions are relative to the first gene's start codon

Regulated operons:
Operon xylA-xylB
  Site: GTTAGTTGTTTTAAAAAACCAAT at -53 (score 5.1)
  xylA (LAF_0402): Xylose isomerase (EC 5.3.1.5)
  xylB (LAF_0403): Xylulose kinase (EC 2.7.1.17)
Operon xynB2-xynT3
  Site: GTTTGTTTACTAAATAAACTAAC at -121 (score 5.5)
  xynB2 (LAF_0405): Beta-xylosidase (EC 3.2.1.37)
  xynT3 (LAF_0406): Xyloside transporter XynT
Operon xylT
  Site: GTTAGTTTTTATCAGCAACTAAC at -90 (score 5.2)
  xylT (LAF_0401): D-xylose proton-symporter XylT

Regulon: XylR regulon
Biological process: Xylose utilization
Effector: Xylose
Regulator family: ROK
Regulator locus tag: LAF_0400
Regulog: XylR - Lactobacillaceae
